NAD salvage pathway III
Escherichia coli pathway, WikiPathways WP2488
Classified as: nicotinamide adenine dinucleotide biosynthetic pathway; purine salvage pathway; pyridine nucleotide biosynthetic pathway

In addition to de novo synthesis of NAD (NAD biosynthesis II (from tryptophan)) and regeneration from nicotinamide degradation products and extracellular nicotinate (NAD salvage pathway I), yeast posseses an additional route for synthesizing NAD, called the nicotinamide riboside salvage pathway [Bieganowsk04]. In this pathway 1-(β-D ribofuranosyl)nicotinamide is converted to β-nicotinamide D-ribonucleotide and subsequently to NAD+, in reactions catalyzed by the enzymes nicotinamide riboside kinase and nicotinamide mononucleotide adenylyltransferase [Bieganowsk04].

Bacteria that lack the enzymes for de novo NAD biosynthesis are able to convert extracellular NAD to less polar degradation products, which are then imported into the cell and processed back to NAD via 1-(β-D ribofuranosyl)nicotinamide (see NAD salvage pathway II) [Bieganowsk04]. However, the genes that those bacteria utilize to convert the extracellular NAD into 1-(β-D ribofuranosyl)nicotinamide have not been identified in fungi or animals, which may have only the later part of the pathway, as described here [Bieganowsk04].

source: http://biocyc.org/ECOLI/NEW-IMAGE?type=PATHWAY&object=PWY3O-4106&detail-level=3

Interactions (the order is not curated; it follows the arrows of the diagram):
1. Nicotinamide riboside + Adenosine triphosphate is converted to Nicotinamide ribotide + (Hydrogen Ion, ADP) (catalysed by nadR)
2. Nicotinamide ribotide + (Hydrogen Ion, Adenosine triphosphate) is converted to NAD + Pyrophosphate (catalysed by nadR)

Genes and proteins (1): nadR

Metabolites: Adenosine triphosphate (HMDB0000538), Nicotinamide riboside (HMDB0000855), Nicotinamide ribotide (HMDB0000229), Hydrogen Ion (HMDB0059597), ADP (HMDB0001341), Pyrophosphate (HMDB0000250), NAD (HMDB0000902)

References:
- Bieganowski P et al. (2004) Discoveries of nicotinamide riboside as a nutrient and conserved NRK genes establish a Preiss-Handler independent route to NAD+ in fungi and humans. Cell. PMID 15137942
- Lin SJ et al. (2003) Nicotinamide adenine dinucleotide, a metabolic regulator of transcription, longevity and disease. Curr Opin Cell Biol. PMID 12648681
- Lin SJ et al. (2004) Calorie restriction extends yeast life span by lowering the level of NADH. Genes Dev. PMID 14724176
- Sánchez-Alcón MD et al. (1994) [The study of deafness in patients with facioscapulohumeral dystrophy]. Acta Otorrinolaringol Esp. PMID 8086213
- Gerasimova AV et al. (2005) Evolution of the NadR regulon in Enterobacteriaceae. J Bioinform Comput Biol. PMID 16078372
- Kurnasov OV et al. (2002) Ribosylnicotinamide kinase domain of NadR protein: identification and implications in NAD biosynthesis. J Bacteriol. PMID 12446641
- Ostrowski EA et al. (2008) The genetic basis of parallel and divergent phenotypic responses in evolving populations of Escherichia coli. Proc Biol Sci. PMID 18029306
- Raffaelli N et al. (1999) The Escherichia coli NadR regulator is endowed with nicotinamide mononucleotide adenylyltransferase activity. J Bacteriol. PMID 10464228
- Tritz GJ et al. (1973) Recognition of a gene involved in the regulation of nicotinamide adenine dinucleotide biosynthesis. J Bacteriol. PMID 4349027